Pathway: 4-amino-4-deoxy-alpha-L-arabinose undecaprenyl phosphate biosynthesis
Organism: Erwinia tasmaniensis (strain DSM 17950 / CFBP 7177 / CIP 109463 / NCPPB 4357 / Et1/99)

Class: Glycolipid biosynthesis

Sub-pathway: 4-amino-4-deoxy-alpha-L-arabinose undecaprenyl phosphate from UDP-4-deoxy-4-formamido-beta-L-arabinose and undecaprenyl phosphate
Step 1 of 2: Undecaprenyl-phosphate 4-deoxy-4-formamido-L-arabinose transferase, gene arnC (ETA_23820), UniProt B2VBJ0, EC 2.4.2.53
  UDP-4-deoxy-4-formamido-beta-L-arabinose + di-trans,octa-cis-undecaprenyl phosphate = 4-deoxy-4-formamido-alpha-L-arabinopyranosyl di-trans,octa-cis-undecaprenyl phosphate + UDP [RHEA:27722]
  Location: Cell inner membrane; Multi-pass membrane protein
  Evidence for the pathway: by sequence model
Step 2 of 2: Probable 4-deoxy-4-formamido-L-arabinose-phosphoundecaprenol deformylase ArnD, gene arnD (ETA_23800), UniProt B2VBI8, EC 3.5.1.n3
  4-deoxy-4-formamido-alpha-L-arabinopyranosyl di-trans,octa-cis-undecaprenyl phosphate + H2O = 4-amino-4-deoxy-alpha-L-arabinopyranosyl di-trans,octa-cis-undecaprenyl phosphate + formate [RHEA:27734]
  Evidence for the pathway: by sequence model
